Class: voltage-gated ion channel

Ligands:
Approved drug: clonidine (channel blocker, antagonist; pIC50 5.0; mouse; PMID 17261653)
Approved drug: ivabradine (channel blocker, antagonist, non-selective; pIC50 5.7; human; PMID 16387796)
Cs+ (channel blocker, antagonist, non-selective; pIC50 3.8; human; PMID 16043489)
EC18 (channel blocker; pEC50 5.4; human; PMID 22091830)
MEL57A (channel blocker; pEC50 4.1; human; PMID 22091830)
ZD7288 (channel blocker, antagonist, non-selective; pIC50 4.7; human; PMID 16043489)
cilobradine (channel blocker, antagonist; pIC50 6.0; human; PMID 16387796)
zatebradine (channel blocker, antagonist; pIC50 5.7; human; PMID 16387796)

Target: HCN4
Family: Cyclic nucleotide-regulated channels (CNG)
Genes: human HCN4; mouse Hcn4; rat Hcn4